Pathway: selenocysteinyl-tRNA(Sec) biosynthesis
Organism: Acidithiobacillus ferrooxidans (strain ATCC 23270 / DSM 14882 / CIP 104768 / NCIMB 8455) (Ferrobacillus ferrooxidans (strain ATCC 23270))

Class: Aminoacyl-tRNA biosynthesis

Sub-pathway: L-seryl-tRNA(Sec) from L-serine and tRNA(Sec)
Step 1 of 1: Serine--tRNA ligase, gene serS (AFE_0380), UniProt B7J4C9, EC 6.1.1.11
  tRNA(Ser) + L-serine + ATP = L-seryl-tRNA(Ser) + AMP + diphosphate + H(+) [RHEA:12292]
  tRNA(Sec) + L-serine + ATP = L-seryl-tRNA(Sec) + AMP + diphosphate + H(+) [RHEA:42580]
  Location: Cytoplasm
  Function: Catalyzes the attachment of serine to tRNA(Ser). Is also able to aminoacylate tRNA(Sec) with serine, to form the misacylated tRNA L-seryl-tRNA(Sec), which will be further converted into selenocysteinyl-tRNA(Sec).
  Evidence for the pathway: by sequence model
